A compound

## Properties
- Formula: C19H29NO2
- Exact mass: 303.2198
- Mol weight: 303.44

## Classification
- Natural toxins > Venoms > Others > Salamandra venoms

This compound is Samandarone.
KEGG compound C19951

## Cross-references
- CAS: 467-52-7
- PubChem: 135626417
